Receptor: ATP11C
Organism: Homo sapiens
Protein name: Phospholipid-transporting ATPase IG

Ligands in cell-cell communication lists:
- Sodium: listed by MetaLinksDB; metabolite activation; score 616